Zfp420 (MGI:MGI:2444666)
GO-CAM causal activity model. Organism: Mus musculus.

Annotated activities:
- Zfp420 acts causally upstream of or within blastocyst hatching [PMID 27869233]